# NagR regulon

Organism: Bacillus pumilus SAFR-032
Source: RegPrecise 3
Regulator type: Transcription factor
Regulation mode: repressor
Size: 4 genes in 2 operons
Method: comparative genomics reconstruction; positions are relative to the first gene's start codon

Regulated operons:
- nagA-nagB-nagR. Site: TTACTGGTATAGACAACTAT at -71 (score 5.8). Genes: nagA (BPUM_3138): N-acetylglucosamine-6-phosphate deacetylase (EC 3.5.1.25); nagB (BPUM_3139): Glucosamine-6-phosphate deaminase (EC 3.5.99.6); nagR (BPUM_3140): Transcriptional regulator of N-acetylglucosamine utilization, GntR.
- nagP. Site: AAATTGGTATAGATAACTAG at -87 (score 6.1). Genes: nagP (BPUM_0720): PTS system, N-acetylglucosamine-specific IIB component (EC 2.7.1.69) / PTS system, N-acetylglucosamine-specific IIC component (EC 2.7.1.69).

Biological process: N-acetylglucosamine utilization
Effector: N-acetylglucosamine-6-phosphate
Regulator family: GntR/Others
Regulator locus tag: BPUM_3140
Regulog: NagR - Bacillales
